AKTIP (AKT interacting protein)
Signalling relations curated in SPIKE. Organism: Homo sapiens.

Interacts with: CEP126 (Y2H) [PMID 16169070, 17145710]; IARS1 (IP) [PMID 17353931]; CENPN (Y2H) [PMID 19549727]; TRIM41 (Y2H) [PMID 19549727]; DCTN1 (Y2H) [PMID 17145710, 17353931]; CTBP2 (IP) [PMID 16189514, 16713569]; AKT1 (IP) [PMID 16189514]; POLA2 (IP) [PMID 16169070]; EXOC7 (IP) [PMID 16169070]; DZIP3 (Y2H) [PMID 19549727]; PDS5A (IP) [PMID 17353931]; HDLBP (Y2H) [PMID 17145710, 17353931]; TWNK (IP) [PMID 16169070]; TIMM50 (Y2H) [PMID 17145710, 17353931]; HOOK1 (Y2H) [PMID 17145710, 17353931]; ASS1 (IP) [PMID 16169070]; GTF3C1 (IP) [PMID 16169070]; NAA10 (Y2H) [PMID 19549727]; PDPK1 (IP) [PMID 16189514]; HOOK2 (IP) [PMID 16189514]; UTP14A (IP) [PMID 16169070]; IMMT (IP) [PMID 16169070, 16713569]; HEBP1 (IP) [PMID 17353931]; EMID1 (Y2H) [PMID 19549727]; MARCHF5 (Y2H) [PMID 19549727]
Interacts with: RPA1 (IP) [PMID 16169070]